Pathway: 1,6-anhydro-N-acetylmuramate degradation
Organism: Pseudoalteromonas atlantica (strain T6c / ATCC BAA-1087)

Class: Amino-sugar metabolism

Member: Anhydro-N-acetylmuramic acid kinase, gene anmK (Patl_2903), UniProt Q15RS7, EC 2.7.1.170
  1,6-anhydro-N-acetyl-beta-muramate + ATP + H2O = N-acetyl-D-muramate 6-phosphate + ADP + H(+) [RHEA:24952]
  Function: Catalyzes the specific phosphorylation of 1,6-anhydro-N-acetylmuramic acid (anhMurNAc) with the simultaneous cleavage of the 1,6-anhydro ring, generating MurNAc-6-P. Is required for the utilization of anhMurNAc either imported from the medium or derived from its own cell wall murein, and thus plays a role in cell wall recycling.
  Evidence for the pathway: by sequence model
Member: N-acetylmuramic acid 6-phosphate etherase, gene murQ (Patl_4168), UniProt Q15N71, EC 4.2.1.126
  N-acetyl-D-muramate 6-phosphate + H2O = N-acetyl-D-glucosamine 6-phosphate + (R)-lactate [RHEA:26410]
  Evidence for the pathway: by sequence model
